A lipid-related gene of Macaca mulatta (LIPID MAPS Proteome Database).

Similarity: Contains PI3K/PI4K domain.
Similarity: Contains PIK helical domain.
KEGG pathways: Acute myeloid leukemia; Adrenergic signaling in cardiomyocytes; Aldosterone-regulated sodium reabsorption; Amoebiasis; AMPK signaling pathway; Apoptosis; Bacterial invasion of epithelial cells; B cell receptor signaling pathway; cAMP signaling pathway; Carbohydrate digestion and absorption; cGMP-PKG signaling pathway; Chagas disease (American trypanosomiasis); Chemokine signaling pathway; Cholinergic synapse; Chronic myeloid leukemia; Colorectal cancer; Endometrial cancer; Epstein-Barr virus infection; ErbB signaling pathway; Estrogen signaling pathway; Fc epsilon RI signaling pathway; Fc gamma R-mediated phagocytosis; Focal adhesion; FoxO signaling pathway; Glioma; Hepatitis B; Hepatitis C; HIF-1 signaling pathway; HTLV-I infection; Inflammatory mediator regulation of TRP channels; Influenza A; Inositol phosphate metabolism; Insulin signaling pathway; Jak-STAT signaling pathway; Leukocyte transendothelial migration; Measles; Melanoma; mTOR signaling pathway; Natural killer cell mediated cytotoxicity; Neurotrophin signaling pathway; Non-alcoholic fatty liver disease (NAFLD); Non-small cell lung cancer; Osteoclast differentiation; Oxytocin signaling pathway; Pancreatic cancer; Pathways in cancer; Phosphatidylinositol signaling system; PI3K-Akt signaling pathway; Platelet activation; Progesterone-mediated oocyte maturation; Prolactin signaling pathway; Prostate cancer; Proteoglycans in cancer; Rap1 signaling pathway; Ras signaling pathway; Regulation of actin cytoskeleton; Renal cell carcinoma; Signaling pathways regulating pluripotency of stem cells; Small cell lung cancer; T cell receptor signaling pathway; Thyroid hormone signaling pathway; TNF signaling pathway; Toll-like receptor signaling pathway; Toxoplasmosis; Type II diabetes mellitus; VEGF signaling pathway; Viral carcinogenesis
GO function: ATP binding (IEA); kinase activity (IEA); phosphotransferase activity, alcohol group as acceptor (IEA)
GO process: G-protein coupled receptor signaling pathway (IEA); negative regulation of fibroblast apoptotic process (IEA); phosphatidylinositol 3-kinase signaling (IEA); phosphatidylinositol phosphorylation (IEA); positive regulation of MAP kinase activity (IEA); positive regulation of protein kinase B signaling (IEA); protein phosphorylation (IEA)
GO component: membrane (IEA); phosphatidylinositol 3-kinase complex, class IB (IEA)
Domains: Armadillo-type fold; C2 domain; Phosphatidylinositol 3-/4-kinase, catalytic domain; Phosphatidylinositol 3-kinase Ras-binding (PI3K RBD) domain; Phosphatidylinositol 3-kinase adaptor-binding (PI3K ABD) domain; Phosphatidylinositol 3-kinase, C2 domain; Phosphatidylinositol 3/4-kinase, conserved site; Phosphatidylinositol Kinase; Phosphoinositide 3-kinase, accessory (PIK) domain; Protein kinase-like domain; Ubiquitin-related domain

The entry described above is PIK3CG, phosphatidylinositol-4,5-bisphosphate 3-kinase, catalytic subunit gamma (Macaca mulatta).